Chemoproteomics reveals novel protein and lipid kinase targets of clinical CDK4/6 inhibitors in lung cancer
Chemoproteomics reveals novel protein and lipid kinase targets of clinical CDK4/6 inhibitors in lung cancer. Natalia J. Sumi, et al. ACS Chem Biol. ;10(12):2680-2686. PMC4684772, Figure 4

(A) Direct and indirect interactions of palbociclib and ribociclib are represented by black and grey edges, respectively. Protein kinases are shown as red, lipid kinases as orange and other proteins as grey nodes. Known protein complexes are highlighted by red circles. Beige outlines denote proteins as part of a specific indicated pathway. (B) Representative pSer473 AKT and pGSK3 Western blots of H157 and H520 cells treated for 4 hours with indicated concentrations of palbociclib, ribociclib (in µM), BKM120 (2 µM) or CAL101 (5 µM). (C) Representative LC3 Western blots of H157 and H520 cells treated for 48 hours with indicated concentrations of palbociclib, ribociclib (in µM) or hydroxychloroquine (HCQ, 25 µM). Palbociclib and ribociclib concentrations in combination with hydroxychloroquine were 5 µM each. (D) Quantitative analysis of autophagic vesicles by Cyto-ID upon 3 hour treatment with the indicated concentrations (in µM) of palbociclib, ribociclib, HCQ (25 µM) and the mTOR inhibitor and autophagy inducer AZD8055 (4 µM). Values are normalized to DMSO and plotted as differences to DMSO.

Automatic matches of the figure's words to Mus musculus gene names (unchecked): Paf, da, Atrx, Soa
